The Divergen PAP2 (PAP2) Family (TC 9.B.363)
============================================

Transporter Classification Database family. Class 9: Incompletely Characterized Transport Systems; subclass 9.B: Putative transport proteins. 7 transport systems.

9.B.363.1.1  Uncharacterized protein of 149 aas and 4 TMSs
Example: UP of Anaerolinea thermophila
Protein: E8N0A2 - Uncharacterized protein - Anaerolinea thermophila (strain DSM 14523 / JCM 11388 / NBRC 100420 / UNI-1) - 4 TMS

9.B.363.1.2  PAP2 family protein of 149 aas and 4 TMSs in a 3 + 1 TMS arrangment
Example: ZPAP2 family protein of Aerococcus urinae
Protein: WP_111821170.1 - divergent PAP2 family protein - Aerococcus urinae - 4 TMS

9.B.363.1.3  PAP2 family protein of 114 aas and 4 TMSs.
Example: PAP2 protein of Thermosipho africanus
Protein: WP_004102457.1 - divergent PAP2 family protein - Thermosipho africanus - 4 TMS

9.B.363.1.4  Uncharacterized protein of 276 aas and 4 TMSs
Example: UP of Vigna angularis (adzuki bean)
Protein: XP_017423310.1 - PREDICTED: uncharacterized protein LOC108332522 isoform X1 - Vigna angularis - 3 TMS

9.B.363.1.5  Uncharacterized protein of 182 aas and possibly 4 TMSs
Example: UP of Arachis hypogaea (peanut)
Protein: XP_025610126.1 - uncharacterized protein LOC112703039 isoform X2 - Arachis hypogaea - 3 TMS

9.B.363.1.7  Uncharacterized protein of 103 aas and 4 TMSs.
Example: UP of Candidatus Woesearchaeota archaeon (groundwater metagenome)
Protein: PIN75864.1 - hypothetical protein COV18_01645 - Candidatus Woesearchaeota archaeon CG10_big_fil_rev_8_21_14_0_10_37_12 - 4 TMS

9.B.363.2.1  Uncharacterized protein of 188 aas and 4 TMSs in a 1 + 3 TMS arrangement
Example: UP of Brevibacillus brevis
Protein: C0ZKJ8 - Hypothetical membrane protein - Brevibacillus brevis (strain 47 / JCM 6285 / NBRC 100599) - 4 TMS